Doxorubicin (part 2 of 15)
Rattus norvegicus, Comparative Toxicogenomics Database, MeSH D004317

- BACH1 protein affects the reaction [Doxorubicin results in decreased expression of FTH1 mRNA] (PMID 38573338)
- BACH1 protein affects the reaction [Doxorubicin results in decreased expression of FTH1 protein] (PMID 38573338)
- BACH1 protein affects the reaction [Doxorubicin results in decreased expression of GCLM mRNA] (PMID 38573338)
- BACH1 protein affects the reaction [Doxorubicin results in decreased expression of GCLM protein] (PMID 38573338)
- BACH1 protein affects the reaction [Doxorubicin results in decreased expression of GPX4 mRNA] (PMID 38573338)
- BACH1 protein affects the reaction [Doxorubicin results in decreased expression of GPX4 protein] (PMID 38573338)
- BACH1 protein affects the reaction [Doxorubicin results in decreased expression of HMOX1 mRNA] (PMID 38573338)
- BACH1 protein affects the reaction [Doxorubicin results in decreased expression of HMOX1 protein] (PMID 38573338)
- BACH1 protein affects the reaction [Doxorubicin results in decreased expression of NFE2L2 mRNA] (PMID 38573338)
- BACH1 protein affects the reaction [Doxorubicin results in decreased expression of NFE2L2 protein] (PMID 38573338)
- BACH1 protein affects the reaction [Doxorubicin results in decreased expression of NQO1 mRNA] (PMID 38573338)
- BACH1 protein affects the reaction [Doxorubicin results in decreased expression of NQO1 protein] (PMID 38573338)
- BACH1 protein affects the reaction [Doxorubicin results in increased expression of PTGS2 mRNA] (PMID 38573338)
- BACH1 protein affects the reaction [Doxorubicin results in increased expression of PTGS2 protein] (PMID 38573338)
- BACH1 protein affects the reaction [Doxorubicin results in increased expression of TFRC mRNA] (PMID 38573338)
- BACH1 protein affects the reaction [Doxorubicin results in increased expression of TFRC protein] (PMID 38573338)
- zinc protoporphyrin affects the reaction [BACH1 protein affects the reaction [Doxorubicin results in decreased expression of NFE2L2 mRNA]] (PMID 38573338)
- zinc protoporphyrin affects the reaction [BACH1 protein affects the reaction [Doxorubicin results in decreased expression of NFE2L2 protein]] (PMID 38573338)
- zinc protoporphyrin affects the reaction [BACH1 protein affects the reaction [Doxorubicin results in increased expression of PTGS2 mRNA]] (PMID 38573338)
- zinc protoporphyrin affects the reaction [BACH1 protein affects the reaction [Doxorubicin results in increased expression of PTGS2 protein]] (PMID 38573338)
- coenzyme Q10 inhibits the reaction [Doxorubicin results in decreased phosphorylation of BAD protein] (PMID 27087047)
- Ginkgo biloba extract inhibits the reaction [Doxorubicin results in increased expression of BAD protein] (PMID 18632596)
- HMOX1 protein inhibits the reaction [Doxorubicin results in increased phosphorylation of BAD protein] (PMID 18845810)
- HSPD1 protein inhibits the reaction [Doxorubicin results in increased expression of BAD protein] (PMID 12967636)
- plumbagin inhibits the reaction [Doxorubicin results in increased expression of BAD protein] (PMID 32691977)
- coenzyme Q10 inhibits the reaction [Doxorubicin results in increased expression of BAK1 protein] (PMID 27087047)
- Fungal Polysaccharides inhibits the reaction [Doxorubicin results in decreased expression of BARD1 mRNA] (PMID 27181935)
- 2,3,5,4'-tetrahydroxystilbene 2-O-glucopyranoside inhibits the reaction [Doxorubicin results in increased expression of BAX protein] (PMID 19890356)
- 3,8-dihydroxy-6H-dibenzo(b,d)pyran-6-one inhibits the reaction [Doxorubicin results in increased expression of BAX protein] (PMID 39725191)
- 3-methyladenine inhibits the reaction [3,8-dihydroxy-6H-dibenzo(b,d)pyran-6-one inhibits the reaction [Doxorubicin results in increased expression of BAX protein]] (PMID 39725191)
- 4,6-dimorpholino-N-(4-nitrophenyl)-1,3,5-triazin-2-amine inhibits the reaction [dehydroandrographolide inhibits the reaction [Doxorubicin results in increased expression of BAX protein]] (PMID 38964637)
- Acetylcysteine inhibits the reaction [Doxorubicin results in increased expression of BAX protein] (PMID 29087013)
- Amlodipine inhibits the reaction [Doxorubicin results in increased expression of BAX protein] (PMID 17234320)
- anethole inhibits the reaction [Doxorubicin results in increased expression of BAX mRNA] (PMID 39029857)
- Butyric Acid analog inhibits the reaction [Doxorubicin results in increased expression of BAX mRNA] (PMID 17473824)
- Canagliflozin inhibits the reaction [Doxorubicin results in increased expression of BAX protein] (PMID 39631538)
- Carvedilol inhibits the reaction [Doxorubicin results in increased expression of BAX mRNA] (PMID 15380674)
- Carvedilol inhibits the reaction [Doxorubicin results in increased expression of BAX protein] (PMID 26036690)
- caryophyllene inhibits the reaction [Doxorubicin results in increased expression of BAX protein] (PMID 30836069)
- Catechin inhibits the reaction [Doxorubicin results in increased expression of BAX mRNA] (PMID 18611398)
- Catechin inhibits the reaction [Doxorubicin results in increased expression of BAX protein] (PMID 18611398)
- Chitosan analog inhibits the reaction [Doxorubicin results in increased expression of BAX protein] (PMID 30928397)
- citronellal inhibits the reaction [Doxorubicin results in increased expression of BAX protein] (PMID 34813134)
- coenzyme Q10 inhibits the reaction [Doxorubicin results in increased expression of BAX protein] (PMID 27087047)
- corilagin inhibits the reaction [Doxorubicin results in increased expression of BAX protein] (PMID 34605098)
- corosolic acid inhibits the reaction [Doxorubicin results in increased expression of BAX protein] (PMID 34296331)
- dapagliflozin inhibits the reaction [Doxorubicin results in increased expression of BAX protein] (PMID 35438302)
- dehydroandrographolide inhibits the reaction [Doxorubicin results in increased expression of BAX protein] (PMID 38964637)
- diallyl trisulfide inhibits the reaction [Doxorubicin results in increased expression of BAX protein] (PMID 29087013)
- Doxorubicin promotes the reaction [TP53 protein binds to BAX promoter] (PMID 22155320)
- empagliflozin inhibits the reaction [Doxorubicin results in increased expression of BAX protein] (PMID 39426736)
- Everolimus inhibits the reaction [Doxorubicin results in increased expression of BAX protein] (PMID 37739323)
- Exenatide inhibits the reaction [Doxorubicin results in increased expression of BAX mRNA] (PMID 30885636)
- Febuxostat inhibits the reaction [Doxorubicin results in increased expression of BAX protein] (PMID 26036690)
- FNDC5 protein modified form inhibits the reaction [Doxorubicin results in increased expression of BAX protein] (PMID 37499777)
- Fungal Polysaccharides inhibits the reaction [Doxorubicin results in increased expression of BAX mRNA] (PMID 27181935)
- geraniol inhibits the reaction [Doxorubicin results in increased expression of BAX mRNA] (PMID 34343525)
- Ginkgo biloba extract inhibits the reaction [Doxorubicin results in increased expression of BAX protein] (PMID 18632596)
- GRK2 promotes the reaction [Doxorubicin results in increased expression of BAX protein] (PMID 39914624)
- iodopravadoline inhibits the reaction [caryophyllene inhibits the reaction [Doxorubicin results in increased expression of BAX protein]] (PMID 30836069)
- kaempferol inhibits the reaction [Doxorubicin promotes the reaction [TP53 protein binds to BAX promoter]] (PMID 22155320)
- kaempferol inhibits the reaction [Doxorubicin results in increased expression of BAX mRNA] (PMID 22155320)
- KLF5 protein affects the reaction [Doxorubicin affects the expression of BAX protein] (PMID 36805482)
- KLF5 protein affects the reaction [qiangxin affects the reaction [Doxorubicin affects the expression of BAX protein]] (PMID 36805482)
- Lithium Chloride inhibits the reaction [citronellal inhibits the reaction [Doxorubicin results in increased expression of BAX protein]] (PMID 34813134)
- Melatonin inhibits the reaction [Doxorubicin results in increased expression of BAX protein] (PMID 35093381)
- morin inhibits the reaction [Doxorubicin affects the expression of BAX protein] (PMID 31100273)
- necrostatin-1 inhibits the reaction [Doxorubicin results in increased expression of BAX mRNA] (PMID 35137609)
- NFE2L2 protein promotes the reaction [FNDC5 protein modified form inhibits the reaction [Doxorubicin results in increased expression of BAX protein]] (PMID 37499777)
- Nicorandil inhibits the reaction [Doxorubicin results in increased expression of BAX protein] (PMID 31376360)
- NOL3 protein inhibits the reaction [Doxorubicin results in increased localization of BAX protein] (PMID 19139834)
- Phosphocreatine inhibits the reaction [Doxorubicin results in increased expression of BAX protein] (PMID 34358621, 37597758, 39043266)
- pifithrin inhibits the reaction [Doxorubicin results in increased expression of BAX protein] (PMID 18775851)
- PRKAA2 protein promotes the reaction [corosolic acid inhibits the reaction [Doxorubicin results in increased expression of BAX protein]] (PMID 34296331)
- Proanthocyanidins inhibits the reaction [Doxorubicin results in increased expression of BAX mRNA] (PMID 18611398)
- Proanthocyanidins inhibits the reaction [Doxorubicin results in increased expression of BAX protein] (PMID 18611398)
- Probucol inhibits the reaction [Doxorubicin results in increased expression of BAX protein] (PMID 11291592)
- Propofol inhibits the reaction [Doxorubicin results in increased expression of BAX protein] (PMID 22015447)
- qiangxin affects the reaction [Doxorubicin affects the expression of BAX protein] (PMID 36805482)
- rhodioloside inhibits the reaction [Doxorubicin results in increased expression of BAX mRNA] (PMID 24072175)
- rhodioloside inhibits the reaction [Doxorubicin results in increased expression of BAX protein] (PMID 24072175)
- sacubitril and valsartan sodium hydrate drug combination inhibits the reaction [Doxorubicin results in increased expression of BAX protein alternative form] (PMID 35152301)
- salvianolic acid B inhibits the reaction [Doxorubicin results in increased expression of BAX protein] (PMID 28495616)
- SIRT4 protein inhibits the reaction [Doxorubicin results in increased expression of BAX protein] (PMID 35134463)
- TDRG1 protein affects the reaction [Doxorubicin results in increased expression of BAX protein] (PMID 35524977)
- TFEB protein affects the reaction [dehydroandrographolide inhibits the reaction [Doxorubicin results in increased expression of BAX protein]] (PMID 38964637)
- TFEB protein promotes the reaction [corosolic acid inhibits the reaction [Doxorubicin results in increased expression of BAX protein]] (PMID 34296331)
- Trimetazidine inhibits the reaction [Doxorubicin results in increased expression of BAX protein] (PMID 33704910)
- U 0126 inhibits the reaction [Doxorubicin results in increased expression of BAX protein] (PMID 18775851)
- Valsartan inhibits the reaction [Doxorubicin results in increased expression of BAX protein] (PMID 34273911)
- Verteporfin inhibits the reaction [Melatonin inhibits the reaction [Doxorubicin results in increased expression of BAX protein]] (PMID 35093381)
- YAP1 protein affects the reaction [Melatonin inhibits the reaction [Doxorubicin results in increased expression of BAX protein]] (PMID 35093381)
- Curcumin inhibits the reaction [Doxorubicin results in increased expression of BBC3 protein] (PMID 34047412)
- Fungal Polysaccharides inhibits the reaction [Doxorubicin results in increased expression of BBC3 mRNA] (PMID 27181935)
- Phosphocreatine inhibits the reaction [Doxorubicin results in increased expression of BBC3 mRNA] (PMID 37597758)
- Phosphocreatine inhibits the reaction [Doxorubicin results in increased expression of BBC3 protein] (PMID 37597758)
- pifithrin inhibits the reaction [Doxorubicin results in increased expression of BBC3 protein] (PMID 18775851)
- U 0126 inhibits the reaction [Doxorubicin results in increased expression of BBC3 protein] (PMID 18775851)
- 2,3,5,4'-tetrahydroxystilbene 2-O-glucopyranoside promotes the reaction [Doxorubicin results in increased expression of BCL2 protein] (PMID 19890356)
- 3,8-dihydroxy-6H-dibenzo(b,d)pyran-6-one inhibits the reaction [Doxorubicin results in decreased expression of BCL2 protein] (PMID 39725191)
- 3-methyladenine inhibits the reaction [3,8-dihydroxy-6H-dibenzo(b,d)pyran-6-one inhibits the reaction [Doxorubicin results in decreased expression of BCL2 protein]] (PMID 39725191)
- 4-(((4-carboxybutyl) (2- (5-fluoro-2-((4'-(trifluoromethyl) biphenyl-4-yl)methoxy)phenyl)ethyl) amino)methyl)benzoic acid affects the reaction [Doxorubicin affects the expression of BCL2 protein] (PMID 32652078)
- 4,6-dimorpholino-N-(4-nitrophenyl)-1,3,5-triazin-2-amine inhibits the reaction [dehydroandrographolide inhibits the reaction [Doxorubicin results in decreased expression of BCL2 protein]] (PMID 38964637)
- Amlodipine inhibits the reaction [Doxorubicin results in decreased expression of BCL2 protein] (PMID 17234320)
- anethole inhibits the reaction [Doxorubicin results in decreased expression of BCL2 mRNA] (PMID 39029857)
- Carvedilol inhibits the reaction [Doxorubicin results in decreased expression of BCL2 mRNA] (PMID 15380674)
- Carvedilol inhibits the reaction [Doxorubicin results in decreased expression of BCL2 protein] (PMID 26036690)
- caryophyllene inhibits the reaction [Doxorubicin results in decreased expression of BCL2 protein] (PMID 30836069)
- Catechin inhibits the reaction [Doxorubicin results in decreased expression of BCL2 mRNA] (PMID 18611398)
- Catechin inhibits the reaction [Doxorubicin results in decreased expression of BCL2 protein] (PMID 18611398)
- Chitosan analog inhibits the reaction [Doxorubicin results in decreased expression of BCL2 protein] (PMID 30928397)
- chloroquine diphosphate promotes the reaction [Doxorubicin inhibits the reaction [Thioacetamide results in increased expression of BCL2 mRNA]] (PMID 29133031)
- citronellal inhibits the reaction [Doxorubicin results in decreased expression of BCL2 protein] (PMID 34813134)
- coenzyme Q10 inhibits the reaction [Doxorubicin results in decreased expression of BCL2 protein] (PMID 27087047)
- corilagin inhibits the reaction [Doxorubicin results in decreased expression of BCL2 protein] (PMID 34605098)
- corosolic acid inhibits the reaction [Doxorubicin results in decreased expression of BCL2 protein] (PMID 34296331)
- dapagliflozin inhibits the reaction [Doxorubicin results in decreased expression of BCL2 mRNA] (PMID 38997059)
- dapagliflozin inhibits the reaction [Doxorubicin results in decreased expression of BCL2 protein] (PMID 35438302)
- dehydroandrographolide inhibits the reaction [Doxorubicin results in decreased expression of BCL2 protein] (PMID 38964637)
- diallyl trisulfide inhibits the reaction [Doxorubicin results in decreased expression of BCL2 protein] (PMID 29087013)
- [Doxorubicin co-treated with paeonol] results in increased expression of BCL2 mRNA (PMID 31307187)
- [Doxorubicin co-treated with ZFP260 protein] results in increased expression of BCL2 protein (PMID 35979984)
- Doxorubicin inhibits the reaction [Thioacetamide results in increased expression of BCL2 mRNA] (PMID 29133031)
- Doxorubicin promotes the reaction [chloroquine diphosphate inhibits the reaction [Thioacetamide results in increased expression of BCL2 mRNA]] (PMID 29133031)
- Doxorubicin promotes the reaction [TP53 protein binds to BCL2 promoter] (PMID 22155320)
- Drugs, Chinese Herbal inhibits the reaction [Doxorubicin results in decreased expression of BCL2 protein] (PMID 17582587)
- empagliflozin inhibits the reaction [Doxorubicin results in decreased expression of BCL2 protein] (PMID 39426736)
- EPO protein inhibits the reaction [Doxorubicin results in decreased expression of BCL2 protein] (PMID 17924179)
- Everolimus inhibits the reaction [Doxorubicin results in decreased expression of BCL2 protein] (PMID 37739323)
- Exenatide inhibits the reaction [Doxorubicin results in decreased expression of BCL2 mRNA] (PMID 30885636)
- Febuxostat inhibits the reaction [Doxorubicin results in decreased expression of BCL2 protein] (PMID 26036690)
- geraniol inhibits the reaction [Doxorubicin results in decreased expression of BCL2 mRNA] (PMID 34343525)
- GHRL protein inhibits the reaction [Doxorubicin results in decreased expression of BCL2 mRNA] (PMID 18400355)
- Ginkgo biloba extract inhibits the reaction [Doxorubicin results in decreased expression of BCL2 protein] (PMID 18632596)
- GRK2 promotes the reaction [Doxorubicin results in decreased expression of BCL2 protein] (PMID 39914624)
- iodopravadoline inhibits the reaction [caryophyllene inhibits the reaction [Doxorubicin results in decreased expression of BCL2 protein]] (PMID 30836069)
- KLF5 protein affects the reaction [Doxorubicin affects the expression of BCL2 protein] (PMID 36805482)
- KLF5 protein affects the reaction [qiangxin affects the reaction [Doxorubicin affects the expression of BCL2 protein]] (PMID 36805482)
- Lithium Chloride inhibits the reaction [citronellal inhibits the reaction [Doxorubicin results in decreased expression of BCL2 protein]] (PMID 34813134)
- Melatonin inhibits the reaction [Doxorubicin results in decreased expression of BCL2 protein] (PMID 35093381)
- Metformin inhibits the reaction [Doxorubicin results in decreased expression of BCL2 protein] (PMID 26818447)
- morin inhibits the reaction [Doxorubicin results in decreased expression of BCL2 protein] (PMID 31100273)
- necrostatin-1 inhibits the reaction [Doxorubicin results in decreased expression of BCL2 mRNA] (PMID 35137609)
- Nicorandil inhibits the reaction [Doxorubicin results in decreased expression of BCL2 protein] (PMID 31376360)
- Phenylephrine inhibits the reaction [Doxorubicin results in decreased expression of BCL2 mRNA] (PMID 35979984)
- Phosphocreatine inhibits the reaction [Doxorubicin results in decreased expression of BCL2 protein] (PMID 39043266)
- pifithrin inhibits the reaction [Doxorubicin results in decreased expression of BCL2 protein] (PMID 18775851)
- PRKAA2 protein promotes the reaction [corosolic acid inhibits the reaction [Doxorubicin results in decreased expression of BCL2 protein]] (PMID 34296331)
- Proanthocyanidins inhibits the reaction [Doxorubicin results in decreased expression of BCL2 mRNA] (PMID 18611398)
- Proanthocyanidins inhibits the reaction [Doxorubicin results in decreased expression of BCL2 protein] (PMID 18611398)
- Propofol inhibits the reaction [Doxorubicin results in decreased expression of BCL2 protein] (PMID 22015447)
- puag-haad inhibits the reaction [Doxorubicin results in decreased expression of BCL2 mRNA] (PMID 38997059)
- qiangxin affects the reaction [Doxorubicin affects the expression of BCL2 protein] (PMID 36805482)
- Quercetin inhibits the reaction [Doxorubicin results in decreased expression of BCL2 mRNA] (PMID 32810592)
- Quercetin inhibits the reaction [Doxorubicin results in decreased expression of BCL2 protein] (PMID 24902966)
- rhodioloside inhibits the reaction [Doxorubicin results in decreased expression of BCL2 mRNA] (PMID 24072175)
- salvianolic acid B inhibits the reaction [Doxorubicin results in decreased expression of BCL2 protein] (PMID 28495616)
- SC-66 compound inhibits the reaction [SIRT4 protein inhibits the reaction [Doxorubicin results in decreased expression of BCL2 protein]] (PMID 35134463)
- SIRT4 protein inhibits the reaction [Doxorubicin results in decreased expression of BCL2 protein] (PMID 35134463)
- Sitagliptin Phosphate inhibits the reaction [Doxorubicin results in decreased expression of BCL2 protein] (PMID 26818447)
- STAT3 protein promotes the reaction [dapagliflozin inhibits the reaction [Doxorubicin results in decreased expression of BCL2 protein]] (PMID 35438302)
- TDRG1 protein affects the reaction [Doxorubicin results in decreased expression of BCL2 protein] (PMID 35524977)
- TFEB protein affects the reaction [dehydroandrographolide inhibits the reaction [Doxorubicin results in decreased expression of BCL2 protein]] (PMID 38964637)
- TFEB protein promotes the reaction [corosolic acid inhibits the reaction [Doxorubicin results in decreased expression of BCL2 protein]] (PMID 34296331)
- TNF protein affects the reaction [GHRL protein inhibits the reaction [Doxorubicin results in decreased expression of BCL2 mRNA]] (PMID 18400355)
- U 0126 inhibits the reaction [Doxorubicin results in decreased expression of BCL2 protein] (PMID 18775851)
- Valsartan inhibits the reaction [Doxorubicin results in decreased expression of BCL2 protein] (PMID 34273911)
- Verteporfin inhibits the reaction [Melatonin inhibits the reaction [Doxorubicin results in decreased expression of BCL2 protein]] (PMID 35093381)
- Vitamin E inhibits the reaction [Doxorubicin results in decreased expression of BCL2 mRNA] (PMID 32810592, 38997059)
- Withanolides inhibits the reaction [Doxorubicin results in increased expression of BCL2 protein] (PMID 17520333)
- YAP1 protein affects the reaction [Melatonin inhibits the reaction [Doxorubicin results in decreased expression of BCL2 protein]] (PMID 35093381)
- BCL2L1 mRNA affects the reaction [Progesterone inhibits the reaction [Doxorubicin results in increased activity of CASP3 protein]] (PMID 20726854)
- BCL2L1 protein affects the reaction [Corticosterone results in decreased susceptibility to Doxorubicin] (PMID 24480152)
- coenzyme Q10 inhibits the reaction [Doxorubicin results in decreased expression of BCL2L1 protein] (PMID 27087047)
- [Corticosterone results in increased expression of BCL2L1 protein] which results in decreased susceptibility to Doxorubicin (PMID 15755911)
- [Doxorubicin co-treated with ZFP260 protein] results in increased expression of BCL2L1 protein (PMID 35979984)
- Doxorubicin inhibits the reaction [Dexamethasone results in increased expression of BCL2L1 protein] (PMID 17635642)
- GHRL protein inhibits the reaction [Doxorubicin results in decreased expression of BCL2L1 mRNA] (PMID 18400355)
- Ginkgo biloba extract inhibits the reaction [Doxorubicin results in decreased expression of BCL2L1 protein] (PMID 18632596)
- Phenylephrine inhibits the reaction [Doxorubicin results in decreased expression of BCL2L1 mRNA] (PMID 35979984)
- TNF protein affects the reaction [GHRL protein inhibits the reaction [Doxorubicin results in decreased expression of BCL2L1 mRNA]] (PMID 18400355)
- 5-amino-7-(cyclohexylamino)-1-ethyl-6-fluoro-4-oxo-1,4-dihydroquinoline-3-carboxylic acid inhibits the reaction [Doxorubicin results in increased expression of BCL2L11 mRNA] (PMID 32075913)
- empagliflozin inhibits the reaction [Doxorubicin results in increased expression of BCL2L11 mRNA] (PMID 39426736)
- [FOXO1 protein affects the susceptibility to Doxorubicin] which affects the expression of BCL2L11 mRNA (PMID 32075913)
- galangin inhibits the reaction [Doxorubicin results in decreased expression of BDNF protein] (PMID 35843304)
- [1,2-Dihydroxybenzene-3,5-Disulfonic Acid Disodium Salt co-treated with Doxorubicin] inhibits the reaction [9,10-Dimethyl-1,2-benzanthracene results in decreased expression of BECN1 protein] (PMID 39214269)
- Doxorubicin inhibits the reaction [9,10-Dimethyl-1,2-benzanthracene results in decreased expression of BECN1 protein] (PMID 39214269)
- [Glucose deficiency co-treated with Galactose co-treated with Pyruvic Acid] inhibits the reaction [Doxorubicin results in decreased expression of BECN1 protein] (PMID 25997894)
- hesperetin inhibits the reaction [Doxorubicin results in decreased expression of BECN1 mRNA] (PMID 34933056)
- Sirolimus inhibits the reaction [SIRT4 protein inhibits the reaction [Doxorubicin results in increased expression of BECN1 protein]] (PMID 35134463)
- SIRT4 protein inhibits the reaction [Doxorubicin results in increased expression of BECN1 protein] (PMID 35134463)
- Quercetin inhibits the reaction [Doxorubicin results in increased expression of BGLAP protein] (PMID 32810592)
- Vitamin E inhibits the reaction [Doxorubicin results in increased expression of BGLAP protein] (PMID 32810592)
- HMOX1 protein inhibits the reaction [Doxorubicin results in increased phosphorylation of BID protein] (PMID 18845810)
- Quercetin inhibits the reaction [Doxorubicin results in increased expression of BID protein] (PMID 24902966)
- Curcumin inhibits the reaction [Doxorubicin results in decreased expression of BIRC5 protein] (PMID 34047412)
- BMI1 protein results in decreased susceptibility to Doxorubicin (PMID 24902966)
- Quercetin inhibits the reaction [Doxorubicin results in decreased expression of BMI1 protein] (PMID 24902966)
- CFD gene mutant form inhibits the reaction [Doxorubicin results in increased activity of C3 protein] (PMID 16951374)
- empagliflozin inhibits the reaction [Doxorubicin results in increased cleavage of CASP1 protein] (PMID 39426736)
- HDAC6 protein promotes the reaction [Doxorubicin results in increased expression of CASP1 mRNA] (PMID 35764897)
- HDAC6 protein promotes the reaction [Doxorubicin results in increased expression of CASP1 protein] (PMID 35764897)
- 2-(4-morpholinyl)-8-phenyl-4H-1-benzopyran-4-one inhibits the reaction [NRG1 protein inhibits the reaction [Doxorubicin results in increased activity of CASP10 protein]] (PMID 19801490)
- NRG1 protein inhibits the reaction [Doxorubicin results in increased activity of CASP10 protein] (PMID 19801490)
- Doxorubicin results in increased cleavage of and results in increased activity of CASP12 protein (PMID 15556633, 16687611)
- pifithrin inhibits the reaction [Doxorubicin results in increased cleavage of and results in increased activity of CASP12 protein] (PMID 16687611)
- 2-(4-morpholinyl)-8-phenyl-4H-1-benzopyran-4-one inhibits the reaction [NRG1 protein inhibits the reaction [Doxorubicin results in increased activity of CASP2 protein]] (PMID 19801490)
- Doxorubicin results in increased cleavage of and results in increased activity of CASP2 protein (PMID 16687611)
- NRG1 protein inhibits the reaction [Doxorubicin results in increased activity of CASP2 protein] (PMID 19801490)
- pifithrin inhibits the reaction [Doxorubicin results in increased cleavage of and results in increased activity of CASP2 protein] (PMID 16687611)
- 11,12-epoxy-5,8,14-eicosatrienoic acid inhibits the reaction [Doxorubicin results in increased activity of CASP3 protein] (PMID 19429816)
- 1,2-bis(2-aminophenoxy)ethane N,N,N',N'-tetraacetic acid acetoxymethyl ester inhibits the reaction [Doxorubicin results in increased activity of CASP3 protein] (PMID 15799720)
- 1,2-Dihydroxybenzene-3,5-Disulfonic Acid Disodium Salt promotes the reaction [Doxorubicin inhibits the reaction [9,10-Dimethyl-1,2-benzanthracene results in decreased expression of CASP3 protein]] (PMID 39214269)
- 2-(2-amino-3-methoxyphenyl)-4H-1-benzopyran-4-one inhibits the reaction [Doxorubicin results in increased activity of CASP3 protein] (PMID 18775851, 22155320)
- 2-(2-amino-3-methoxyphenyl)-4H-1-benzopyran-4-one inhibits the reaction [Doxorubicin results in increased expression of CASP3 protein modified form] (PMID 29087013)
- 2,3,5,4'-tetrahydroxystilbene 2-O-glucopyranoside inhibits the reaction [Doxorubicin results in increased activity of and results in increased cleavage of CASP3 protein] (PMID 19890356)
- 2-(4-morpholinyl)-8-phenyl-4H-1-benzopyran-4-one inhibits the reaction [NRG1 protein inhibits the reaction [Doxorubicin results in increased activity of CASP3 protein]] (PMID 19801490)
- 3,8-dihydroxy-6H-dibenzo(b,d)pyran-6-one inhibits the reaction [Doxorubicin results in increased cleavage of CASP3 protein] (PMID 39725191)
- 3-aminobenzamide inhibits the reaction [SFRP1 protein promotes the reaction [Doxorubicin results in increased cleavage of CASP3 protein]] (PMID 30377735)
- 3-methyladenine inhibits the reaction [3,8-dihydroxy-6H-dibenzo(b,d)pyran-6-one inhibits the reaction [Doxorubicin results in increased cleavage of CASP3 protein]] (PMID 39725191)
- 4-(((4-carboxybutyl) (2- (5-fluoro-2-((4'-(trifluoromethyl) biphenyl-4-yl)methoxy)phenyl)ethyl) amino)methyl)benzoic acid inhibits the reaction [Doxorubicin results in increased cleavage of CASP3 protein] (PMID 32652078)
- 5-amino-7-(cyclohexylamino)-1-ethyl-6-fluoro-4-oxo-1,4-dihydroquinoline-3-carboxylic acid inhibits the reaction [Doxorubicin results in increased cleavage of CASP3 protein] (PMID 32075913)
- 7-oxozeanol inhibits the reaction [Phosphocreatine inhibits the reaction [Doxorubicin results in increased cleavage of CASP3 protein]] (PMID 34358621)
- 7-oxozeanol promotes the reaction [Doxorubicin results in increased cleavage of CASP3 protein] (PMID 34358621)
- Acetylcysteine inhibits the reaction [Doxorubicin results in increased cleavage of CASP3 protein] (PMID 37499777)
- Acetylcysteine inhibits the reaction [Doxorubicin results in increased expression of CASP3 protein modified form] (PMID 29087013)
- alamandine inhibits the reaction [Doxorubicin results in increased expression of CASP3 protein] (PMID 33882726)
- Aldosterone inhibits the reaction [Doxorubicin results in increased activity of CASP3 protein] (PMID 15755911)
- Amiloride inhibits the reaction [Doxorubicin results in increased activity of CASP3 protein] (PMID 34656704)
- anethole inhibits the reaction [Doxorubicin results in increased cleavage of CASP3 protein] (PMID 39029857)
- benzoylcarbonyl-aspartyl-glutamyl-valyl-aspartyl-fluoromethyl ketone inhibits the reaction [Doxorubicin results in increased activity of CASP3 protein] (PMID 15799720)
